PPAR signaling pathway
Lipid Metabolism Alteration by Endocrine Disruptors in Animal Models: An Overview. Francesca Maradonna, et al. Front Endocrinol (Lausanne). 2018;9:654. PMC6236061, Figure 1

PPAR signaling pathway. PPARs are nuclear hormone receptors that are activated by fatty acids and their derivatives. PPAR α, δ/β, ɤ, show different expression patterns in vertebrates. Each of them is encoded by a separate gene and binds fatty acids, eicosanoids and synthetic ligands. Key genes are reported. PPARα/RXR heterodimer activates the transcription of genes involved in lipid metabolism, including transport, lipogenesis, cholesterol metabolism and adipocyte differentiation. PPARβ/RXR heterodimers activate the transcription of signal involved in fatty acid transport, fatty acid oxidation, and signal triggering final adipocyte differentiation. PPARɤ/RXR heterodimers are involved in different steps of lipid metabolism and regulate the transcription of signal responsible for adipocyte differentiation and gluconeogenesis. ACBP, Acyl-CoA-binding protein; ACS, Acetyl-coenzyme A synthetase; ACO, andacyl-CoA oxidase; ACOX1, Peroxisomal acyl-coenzyme A oxidase 1; ADIPOQ, adiponectin; aP2, adipocyte fatty acid binding protein 2; Apo-AI, apolipoprotein A1; ApoAII, apolipoprotein AII; Apo-AV, apolipoprotein AV; FABP1, fatty acid binding protein 1; FABP3, fatty acid binding protein 1; FATP1/4, Fatty acid transport protein 1–4; GyK, glycerol kinase; LPL, lipoprotein lipase; LXRα, Liver receptor α; Pepck, phosphoenolpyruvate carboxykinase; SCD-1 stearoyl-CoA desaturase-1.

Candidate Homo sapiens genes, from OCR of the figure and alias matching: PPARA, FABP1, LPL, FABP3, ACOX1, ADIPOQ
